L-leucine biosynthesis in Xanthomonas citri pv. citri (strain 306)

Class: Amino-acid biosynthesis

Sub-pathway: L-leucine from 3-methyl-2-oxobutanoate
Step 1 of 4: 2-isopropylmalate synthase, gene leuA (XAC3455), UniProt P58900, EC 2.3.3.13
  3-methyl-2-oxobutanoate + acetyl-CoA + H2O = (2S)-2-isopropylmalate + CoA + H(+) [RHEA:21524]
  Cofactors: Mn(2+)
  Location: Cytoplasm
  Evidence for the pathway: by sequence model
Step 2 of 4: 3-isopropylmalate dehydratase large subunit, gene leuC (XAC3458), UniProt P58948, EC 4.2.1.33
  (2R,3S)-3-isopropylmalate = (2S)-2-isopropylmalate [RHEA:32287]
  Cofactors: [4Fe-4S] cluster
  Evidence for the pathway: by sequence model
Step 2 of 4: 3-isopropylmalate dehydratase small subunit, gene leuD (XAC3457), UniProt Q8PH04, EC 4.2.1.33
  (2R,3S)-3-isopropylmalate = (2S)-2-isopropylmalate [RHEA:32287]
  Function: Catalyzes the isomerization between 2-isopropylmalate and 3-isopropylmalate, via the formation of 2-isopropylmaleate.
  Evidence for the pathway: by sequence model
Step 3 of 4: 3-isopropylmalate dehydrogenase, gene leuB (XAC3456), UniProt Q8PH05, EC 1.1.1.85
  (2R,3S)-3-isopropylmalate + NAD(+) = 4-methyl-2-oxopentanoate + CO2 + NADH [RHEA:32271]
  Cofactors: Mg(2+), Mn(2+)
  Location: Cytoplasm
  Function: Catalyzes the oxidation of 3-carboxy-2-hydroxy-4-methylpentanoate (3-isopropylmalate) to 3-carboxy-4-methyl-2-oxopentanoate. The product decarboxylates to 4-methyl-2 oxopentanoate.
  Evidence for the pathway: by sequence model
